Canonical pathway enrichment analysis identifies immune response classical complement pathway as the ones most enriched in PVEC co-cultured with NPC
Embryonic periventricular endothelial cells demonstrate a unique pro-neurodevelopment and anti-inflammatory gene signature. Franciele Cristina Kipper, et al. Sci Rep. 2020;10:20393. PMC7683543, F5

Canonical pathway enrichment analysis identifies immune response classical complement pathway as the ones most enriched in PVEC co-cultured with NPC. (a) Canonical pathway enrichment using the Metacore from Clarivate Analytics identified the top 10 most enriched pathways in PVEC vs. PVEC + NPC. (b) Depiction of the top most modified pathway, “Immune response: Classical complement pathway”. The legend included in the figure decodes the colored shapes and arrows used in the picture. Colored bars close to each protein name indicates whether the DEG was upregulated (red) or down-regulated (blue) upon co-culture of PVEC with NPC.

Possible Homo sapiens genes, matched automatically to the figure's text: CR1, C4A, CTNNB1
